EC 2.7.11.21: polo kinase (BRENDA) (part 11 of 15)

Source tissue (continued):
- S2 cell; Drosophila melanogaster [Boese 2018]
- SAOS-2 cell (osteosarcoma cell line); Homo sapiens [Duan 2010]
- SCHNEIDER-2 cell (embryonic cell line); Drosophila melanogaster [Clarke 2005]
- SEG-1 cell; Homo sapiens [Sato 2006]
- SH-SY5Y cell; Homo sapiens [Rodriguez-Nogales 2016]
- SH-SY5Y cell (neuroblastoma cell); Homo sapiens [Ando 2004]
- skin; Homo sapiens [Schmit 2009]
- SKOV-3 cell; Homo sapiens [Emmitte 2009, Gilmartin 2009]
- SKW6.4 cell; Homo sapiens [Keppner 2010]
- somatic cell; Homo sapiens [Randall 2007]
- spermatocyte; Drosophila melanogaster [Carmena 2014]
- spleen; Mus musculus [Park 2009]
- spleen (cDNA library screen, polo-box domain); Homo sapiens [Vitour 2009]
- splenocyte; Mus musculus [Lu 2008]
- sporocyst; Schistosoma mansoni [Long 2016]
- squamous cell carcinoma cell; Homo sapiens [Schmit 2009]
- stomach; Mus musculus [Park 2009]
- SW-1736 cell (anaplastic thyroid carcinoma cell line); Homo sapiens [Nappi 2009]
- SW-620 cell; Homo sapiens [Gilmartin 2009]
- T-cell (primary, when activated by phytohemagglutinin, a high level of PLK transcripts results within 2-3 days. In some cases, addition of interleukin 2 to these cells increases the expression of PLK mRNA further); Homo sapiens [Holtrich 1994]
- testis; Mus musculus [Park 2009]
- testis (is highly expressed); Homo sapiens [Sato 2006]
- thymus; Mus musculus [Park 2009]
- thymus (during embryonic development, the mRNA is expressed in all tissues examined, whereas in adult tissues, expression is limited to thymus and ovaries); Mus musculus [Hamanaka 1994]
- thyroid gland (Plk2); Homo sapiens [Xie 2005]
- U2-OS cell; Homo sapiens [Warnke 2004, Zhang 2005, Dai 2007, Gilmartin 2009, Keppner 2010, O'Connor 2015, Benada 2015, Huang 2015]
- U2-OS cell (osteosarcoma cell line); Homo sapiens [Duan 2010]
- ZR-75-1 cell; Homo sapiens [Gilmartin 2009]

Post-translational modification:
- phosphoprotein; Homo sapiens, Schistosoma mansoni, Drosophila melanogaster, Saccharomyces cerevisiae, Xenopus laevis, Saccharomyces pombe, Mammalia [Garcia-Alvarez 2007, Gleixner 2010, Chopra 2010, Long 2010, Archambault 2009, Schmit 2010]
- phosphoprotein (Cdc5 function is regulated by sequential Cdk1 phosphorylation initially mostly at T242 and T238. Initial phosphorylation at T242 activates Cdc5 promotes Cdc14 release , and phosphorylation at T70 contributes to Cdc5-MEN function); Saccharomyces cerevisiae [Rodriguez-Rodriguez 2016]
- phosphoprotein (Plo1 is phosphorylated at Ser402 in the stress response pathway, mechanism, phosphorylation is required for recruitment to the interphase spindle pole body and mitotic entry for cell tip growth and cell division, Plo1 phosphorylation is increased at elevated temperature); Schizosaccharomyces pombe [Petersen 2005]
- phosphoprotein (autophosphorylation); Homo sapiens [Sillibourne 2010]
- phosphoprotein (phosphorylated by Aurora A); Homo sapiens [Keppner 2010]
- phosphoprotein (phosphorylation of threonine residues in the T-loop of the kinase domain is pivotal for PLKs activation. Phosphorylation of T238 site of Cdc5 is dispensable for cell viability); Saccharomyces cerevisiae [Rawal 2016]
- phosphoprotein (self-phosphorylation at multiple sites is required for Plk4 instability, indicating a requirement for a threshold level of Plk4 kinase activity to promote its own destruction); Mus musculus [Holland 2010]
- phosphoprotein (the active enzyme form is phosphorylated at tyrosine 210); Homo sapiens [Wu 2016]
- phosphoprotein (the enzyme is activated by phosphorylation of Thr210 by protein phosphatase 1); Homo sapiens [Pintard 2018]
- phosphoprotein (the enzyme is phosphorylated by Chk2); Drosophila melanogaster [Xie 2005]
- phosphoprotein (the enzyme performs autophosphorylation. Plk4 phosphorylation pattern, overview); Drosophila melanogaster [Klebba 2015]
- ubiquitination (polo box 1, PB1, of Plk4 contains multiple ubiquitination sites. At least some of the Lys in PB1 are physiologically important targets of Plk4 ubiquitination, overview); Drosophila melanogaster [Klebba 2015]

Variants:
- EGFP-Plk1 delta400-603 mutant, lacks the polo box domain, localizes to the centrosome and displays a similar fluorescence intensity to the W414F mutant; Homo sapiens [Garcia-Alvarez 2007]
- PLK1 shRNA knockdown; Homo sapiens [Xiao 2016]
- Plk1 depletion by siRNA transfection combined with Nek2 overexpression in U2OS cells; Homo sapiens [Zhang 2005]
- both copies of the PLK1 locus deleted in telomerase-immortalized human retinal pigment epithelial cells, more than 90% knockdown of Plk1 does not cause any cell cycle impairment, PLK1-null cells arrest in mitosis with immature centrosomes and monopolar spindles. Plk1 function and cell viability can be reconstituted by expressing either wildtype Plk1 or an analog-sensitive variant, the analog-sensitive variant is inhibited by 3-MB-PP1; Homo sapiens [Randall 2007]
- complete inactivation of a kinase domain mutant. Expression of Plk4 phospho-mutants influences centriole numbers; Drosophila melanogaster [Klebba 2015]
- constructed mutant cells deficient in Cdc5p are blocked early in nuclear division with very short spindles and unseparated chromatin, the cell cycle defective mutants show also formation of hyphal-like filaments under yeast growth conditions; Candida albicans [Bachewich 2003]
- construction of C-terminal deletions, the deletion mutants comprise residues 1-633, 1-583, and 1-483, no complementation of the mutants by plo1; Schizosaccharomyces pombe [Reynolds 2003]
- construction of Plk1 deletion mutants comprising residues 1-480, 1-330, or 1-408, deletion mutant 1-330 shows no kinase activity; Homo sapiens [Tsvetkov 2003]
- construction of an kinase-active deletion mutant lacking 32 amino acids of te N-terminus; Homo sapiens [Ruan 2004]
- deletion of the C-terminal polo-box domain abolishes localization of polo-like kinase; Trypanosoma brucei [Yu 2012]
- down-regulation of Plk1 by expression of hairpin shRNA results in increased Pin1 ubiquitination and to down-regulation of pin 1 levels during mitosis; Homo sapiens [Eckerdt 2005]
- enzyme depletion using the vector-based small interfering RNA technique, Plk1 depletion leads to highly inhibited cell proliferation, decreased viability, and results in cell-cycle arrest with 4 n DNA content, formation of dumbbell-like chromatin structure due to impaired sister chromatin separation, induction of apoptosis, the apoptotic effect is reversible by co-transfection of murine Plk1; Homo sapiens [Liu 2003]
- enzyme inhibition by expression of siRNA or inhibition of enzyme expression in HeLa cells reducing the the level of 3F3/2 phosphoepitope and inhibiting normal kinetochore association, overview; Homo sapiens [Ahonen 2005]
- enzyme knockdown in HeLa cells via transfection with Plk1-specific small interfering RNA (siRNA). Chromatin-bound hTERT is obviously decreased in Plk1 siRNA-transfected HeLa cells compared with that in control cells; Homo sapiens [Huang 2015]
- generation of temperature-sensitive mutants of Plo1 which are inactivated at 35°C for 4 h, Plo1 activity is abolished in Cut12 loss-of-function mutant cells, but is increased in Cut12 gain-of-function mutant cells; Schizosaccharomyces pombe [MacIver 2003]
- homozygous deletion of PLK1 fully abrogates its function in vivo, PLK1delta/delta cells have monopolar or disorganized bipolar spindles with adjacent and immature centrosomes; Homo sapiens [Burkard 2007]
- in mutant cells in which the Cdc5 promoter is exchanged for the Clb2 promoter, the enzyme is degradated during G1 phase and is absent in meiosis, Cdc5-depleted cells progress through premeiotic S phase and enter metaphase I but arrest in metaphase I, mechanism; Saccharomyces cerevisiae [Lee 2003]
- inhibition of p53 phosphorylation by Plk3 via siRNA transfection; Homo sapiens [Xie 2005]
- male homozygous polo mutant flies die in the third instar larval stage, heterozygous mutants show affected centromer dissociation of MEI-S332, but not association resulting in chromosome segragation defects; Drosophila melanogaster [Clarke 2005]
- mutant Plk1as is resistant to inhibition by BI-2536; Homo sapiens [Lera 2016]
- mutant phenotype analysis; Drosophila melanogaster [Glover 2005]
- mutants lacking Cdc5, contractile actin ring assembly is impaired; Saccharomyces cerevisiae [Yoshida 2006]
- overexpression of Cdc5 leads to Cdc14 release from the nucleolus in S-phase-arrested cells; Saccharomyces cerevisiae [Visintin 2003]
- overexpression of Plo1 results in formation of multiple septa without nuclear division; Schizosaccharomyces pombe [Xie 2005]
- overexpression of dominant negative Plk2 mtant results in abolished centriole duplication in fibroblasts and in U2OS2 cells; Homo sapiens [Warnke 2004]
- overexpression of mutant or wild-type Cdc5 results in multinucleated cells, Cdc5 overexpression overrides checkpoint-induced cell cycle arrest, Cdc5-defective mutant protein suppresses a Rad53 checkpoint defect; Saccharomyces cerevisiae [Xie 2005]
- polo-box domain mutant in which residues His 538 and Lys 540, critical for ligand binding, are changed to alanine, do not pull down BubR1 from mitotic cell lysates; Homo sapiens [Elowe 2007]
- several yeast Cdc5-mutant strains are used; Saccharomyces cerevisiae [Liang 2009]
- C67V/L130G (localizes to centrosomes and kinetochores in mitotic cells like the wild-type, is ca. 12fold less active than wild-type in the presence of ATP, both 1-NM-PP1 and 3-MB-PP1 inhibit rapidly, selectively, and reversibly its growth in a dose-dependent manner. Acute treatment during anaphase prevents recruitment of both Plk1 itself and the Rho guanine nucleotide exchange factor Ect2 to the central spindle, abolishes RhoA GTPase localization to the equatorial cortex, and suppresses cleavage furrow formation and cell division. 3-MB-PP1 elicits a more penetrant phenotype that is virtually identical to PLK1 deletion); Homo sapiens [Burkard 2007]
- D154A (kinase-inactive mutant enzyme); Mus musculus [Holland 2010]
- D181N (site-directed mutagenesis, mutation of the kinase domain, no complementation by plo1); Schizosaccharomyces pombe [Reynolds 2003]
- D181R (site-directed mutagenesis, mutation of the kinase domain, no complementation by plo1); Schizosaccharomyces pombe [Reynolds 2003]
- D623A/H624A/K625A (site-directed mutagenesis, mutation of polo box 3, mutant strain shows reduced mitotic activity, no complementation by plo1); Schizosaccharomyces pombe [Reynolds 2003]
- DELTAKD (kinase domain deleted Plk1, residues 307-603); Homo sapiens [Wang 2009]
- DELTAPlk1 (polo box deleted Plk1, residues 1-400); Homo sapiens [Wang 2009]
- E139K (site-directed mutagenesis, mutation in the kinase domain, mutant enzyme is fully active with histone H1 kinase); Schizosaccharomyces pombe [MacIver 2003]
- E193V (site-directed mutagenesis, mutation of the kinase domain, no complementation by plo1); Schizosaccharomyces pombe [Reynolds 2003]
- EGFP-Plk1D176N (construct used in FRAP experiments, expressed in U2OS cells, kinase-dead mutant); Homo sapiens [Kishi 2009]
- EGFP-Plk1PBD (construct used in FRAP experiments, expressed in U2OS cells, only C-terminal PBD domain); Homo sapiens [Kishi 2009]
- EGFP-Plk1T210A (construct used in FRAP experiments, expressed in U2OS cells, nonphosphorylatable T-loop form of Plk1); Homo sapiens [Kishi 2009]
- EGFP-Plk1T210D (construct used in FRAP experiments, expressed in U2OS cells, constitutively active mutant); Homo sapiens [Kishi 2009]
- F518A/N519A (site-directed mutagenesis, mutation of polo box 1, mutant strain shows reduced mitotic activity); Schizosaccharomyces pombe [Reynolds 2003]
- F561A (mutation does not affect kinase activity, the mutant enzyme is correctly localized to the anterior tip of the new flagellum attachment zone); Trypanosoma brucei [Yu 2012]
- G505A (site-directed mutagenesis, mutation of polo box 1, mutant strain shows reduced mitotic activity); Schizosaccharomyces pombe [Reynolds 2003]
- H538A/K540M (double mutant, no differences in centrosomal localization compared to the wild-type protein are detected); Homo sapiens [Garcia-Alvarez 2007]
- H538A/K540M (localizes at the centrosome, when wild-type Plk1 and H538A/K540M are fused to EGFP. After photobleaching recovers its signal at the centrosome following very similar kinetics as the wild-type); Homo sapiens [Garcia-Alvarez 2007]
- H629A (site-directed mutagenesis, the mutation eliminates the capability of PBD2 binding with the phosphopeptide); Homo sapiens [Shan 2015]
- H710A (mutation does not affect kinase activity, the mutant enzyme is correctly localized to the anterior tip of the new flagellum attachment zone); Trypanosoma brucei [Yu 2012]
- human full-length Plk1 with the mutation T210D in the active-site loop of kinase domain; Homo sapiens [Mita 2013]
- K108M (kinase-dead mutant); Homo sapiens [Lee 2017]
- K110A (kinase-dead mutant); Saccharomyces cerevisiae [Olafsson 2020]
- K111R (site-directed mutagenesis, kinase inactive mutant, overexpression blocks the centriole duplication and arrests the cells in S-phase); Homo sapiens [Warnke 2004]
- K52R (site-directed mutagenesis, kinase-defective mutant); Homo sapiens [Ruan 2004]
- K631M (site-directed mutagenesis, the mutation eliminates the capability of PBD2 binding with the phosphopeptide); Homo sapiens [Shan 2015]
- K69R (site-directed mutagenesis, mutation of the kinase domain, mutant is catalytically inactive, no complementation by plo1); Schizosaccharomyces pombe [Reynolds 2003]
- K70R (no kinase activity); Trypanosoma brucei [Yu 2012]
- K712A (mutation does not affect kinase activity, the mutant enzyme is correctly localized to the anterior tip of the new flagellum attachment zone); Trypanosoma brucei [Yu 2012]
- K82M (Plk1 kinase-dead mutant); Homo sapiens [Chi 2008]
- K82M (a kinase-inactive mutant); Homo sapiens [Park 2015]
- K82M (kinase defective mutant); Homo sapiens [Higashimoto 2008]
- K82M (kinase-deficient PLK1); Homo sapiens [Sun 2009]
- K82M (mutant); Homo sapiens [Wang 2009]
- K82M (site-directed mutagenesis, kinase-defective Plk1 mutant); Homo sapiens [Eckerdt 2005]
- K82M (site-directed mutagenesis, kinase-defective mutant); Homo sapiens [Ando 2004]
- K82R (myc-tagged kinase inactive mutant); Homo sapiens [Chun 2010]
- L251W (generation of mutant cdc5-ad that has a checkpoint adaptation defective allele, i.e. it blocks DNA damage checkpoint adaptation, cdc5-ad does not show reduced kinase activity, defective Mms4 phosphorylation and genetic interaction with sgs1DELTA); Saccharomyces cerevisiae [Rawal 2016]
- L408A (mutant for interaction studies with Map205); Drosophila melanogaster [Archambault 2008]
- L577A (site-directed mutagenesis, mutation of polo box 2, mutant strain shows reduced mitotic activity); Schizosaccharomyces pombe [Reynolds 2003]
- N166A (kinase dead mutant); Caenorhabditis elegans [Nishi 2008]
- N169A (abrogates kinase activity, after PLK depletion the single kinetoplast is predominantly located between the two divided nuclei); Trypanosoma brucei [Hammarton 2007]
- N209A (Cdc5KD, kinase-dead mutant); Saccharomyces cerevisiae [Crasta 2008]
- N209A (site-directed mutagenesis, inactive mutant); Saccharomyces cerevisiae [Rodriguez-Rodriguez 2016]
- PBD (polo box domain, residues 401-603); Homo sapiens [Wang 2009]
- PLK1-C (construct comprising amino acids 305-603); Homo sapiens [Yuan 2007]
- PLK1-N (construct comprising amino acids 1-300); Homo sapiens [Yuan 2007]
- PLK1-PBD H538A/K540M (PLK1 polo box domain double mutant, constructed for the determination of the specificity of the association of PLK1 with MAVS); Homo sapiens [Vitour 2009]
- PLK1-PBD W414F/H538A/K540M (PLK1 polo box domain triple mutant, constructed for the determination of the specificity of the association of PLK1 with MAVS); Homo sapiens [Vitour 2009]
- PLK4_1-285 (fragment, kinase domain only); Homo sapiens [Sillibourne 2010]
- PLK4_1-367_K41M (N-terminal fragment that possesses a mutation within the catalytic domain); Homo sapiens [Sillibourne 2010]
- S137D (constitutively active mutant); Homo sapiens [Higashimoto 2008]
- S285A (mutant); Homo sapiens [Sillibourne 2010]
- S305A (mutation of the autophosphorylation site); Homo sapiens [Sillibourne 2010]
- S305E (mutation of the autophosphorylation site); Homo sapiens [Sillibourne 2010]
- S374A/S378A (site-directed mutagenesis within L1 (GST-L1-Ala-602), the double mutant shows reduced enzyme activity compared to the wild-type enzyme); Drosophila melanogaster [Klebba 2015]
- S402A (site-directed mutagenesis, no phosphorylation of the mutant by the stress response machinery, leading to delay in cell tip growth and cell division); Schizosaccharomyces pombe [Petersen 2005]
- SmPlk1DK (dead kinase version of SmPlk1, obtained by replacing the D166FG168 active motif by a D166NA168 inactive motif); Schistosoma mansoni [Long 2010]
- SmPlk1T182D (constitutively active mutant); Schistosoma mansoni [Long 2010]
- SmPlk1T182D-DK (double mutant); Schistosoma mansoni [Long 2010]
- SmPlk1T182V (inactive mutant); Schistosoma mansoni [Long 2010]
- T196D (variant containing an activating substitution); Danio rerio [Elling 2008a, Elling 2008b]
- T197V (site-directed mutagenesis, mutation of the kinase domain, no complementation by plo1); Schizosaccharomyces pombe [Reynolds 2003]
- T198A (mutation disrupts the ability to phosphorylate the in vitro substrate TbCentrin2); Trypanosoma brucei [Yu 2012]
- T198D (kinase activity of the mutant enzyme is several-fold higher than that of wild-type enzyme); Trypanosoma brucei [Yu 2012]
- T201A (mutation disrupts the ability to phosphorylate the in vitro substrate TbCentrin2); Trypanosoma brucei [Yu 2012]
- T201D (kinase activity of the mutant enzyme is several-fold higher than that of wild-type enzyme); Trypanosoma brucei [Yu 2012]
- T210D (constitutively active mutant); Homo sapiens [Chun 2010]
- T210D (expression at low levels, no crystals obtained); Homo sapiens [Kothe 2007]
- T210D (hyperactive mutant); Homo sapiens [Keppner 2010]
- T210D (mutant); Homo sapiens [Kothe 2007, Higashimoto 2008, Wang 2009]
- T210D (mutation in sequence of full-lenght construct); Homo sapiens [Vitour 2009]
- T210D (site-directed mutagenesis, constitutively active mutant, overrides the irradiation-induced DNA damage and inhibition of centrosome separation in contrast to the wild-type enzyme); Homo sapiens [Zhang 2005]
- T210D (site-directed mutagenesis, hyperactive Plk1 mutant, shows reduced activity with truncated Pin1 compared to the wild-tpe Plk1); Homo sapiens [Eckerdt 2005]
- T210D (variant containing an activating substitution); Homo sapiens [Elling 2008a]
- T210V (crystals obtained); Homo sapiens [Kothe 2007]
- T210V (mutant); Homo sapiens [Kothe 2007]
- T210V (mutation in sequence of full-lenght construct); Homo sapiens [Vitour 2009]
- T236E (constitutively active mutant); Homo sapiens [Lee 2017]
- T238A (the substitution in the T-loop reduces the kinase activity of Cdc5. Mutant cdc5-T238A cells do not adapt to one irreparable double strand break and uncapped telomere, cdc5-T238A affects Mms4 phosphorylation and viability of sgs1D cells with alkylating agent metylmethane sulfonate); Saccharomyces cerevisiae [Rawal 2016]
- T242A (kinase-deficient mutant); Saccharomyces cerevisiae [Olafsson 2020]
- T289A (mutant); Homo sapiens [Sillibourne 2010]
- T82A (site-directed mutagenesis); Homo sapiens [Tsvetkov 2003]
- V396A (mutant for interaction studies with Map205); Drosophila melanogaster [Archambault 2008]
- W395F (mutant for interaction studies with Map205); Drosophila melanogaster [Archambault 2008]
- W414F (abolishes molecular recognition and diminishes centrosomal localization); Homo sapiens [Garcia-Alvarez 2007]
- W414F (mutation abolishes polo box domain target peptide binding and reduces EGFP-Plk1 centrosomal localization); Homo sapiens [Garcia-Alvarez 2007]

References:
[Holtrich 1994] Holtrich, U.; Wolf, G.; Brauninger, A.; Karn, T.; Bohme, B.; Rubsamen-Waigmann, H.; Strebhardt, K. Induction and down-regulation of PLK, a human serine/threonine kinase expressed in proliferating cells and tumors (1994), Proc. Natl. Acad. Sci. USA, 91, 1736-1740.
[Hamanaka 1994] Hamanaka, R.; Maloid, S.; Smith, M.R.; O'Connell, C.D.; Longo, D.L.; Ferris, D.K. Cloning and characterization of human and murine homologues of the Drosophila polo serine-threonine kinase (1994), Cell Growth Differ., 5, 249-257.
[Warnke 2004] Warnke, S.; Kemmler, S.; Hames, R.S.; Tsai, H.L.; Hoffmann-Rohrer, U.; Fry, A.M.; Hoffmann, I. Polo-like kinase-2 is required for centriole duplication in mammalian cells (2004), Curr. Biol., 14, 1200-1207.
[Ahonen 2005] Ahonen, L.J.; Kallio, M.J.; Daum, J.R.; Bolton, M.; Manke, I.A.; Yaffe, M.B.; Stukenberg, P.T.; Gorbsky, G.J. Polo-like kinase 1 creates the tension-sensing 3F3/2 phosphoepitope and modulates the association of spindle-checkpoint proteins at kinetochores (2005), Curr. Biol., 15, 1078-1089.
[Clarke 2005] Clarke, A.S.; Tang, T.T.; Ooi, D.L.; Orr-Weaver, T.L. POLO kinase regulates the Drosophila centromere cohesion protein MEI-S332 (2005), Dev. Cell, 8, 53-64.
[Ruan 2004] Ruan, Q.; Wang, Q.; Xie, S.; Fang, Y.; Darzynkiewicz, Z.; Guan, K.; Jhanwar-Uniyal, M.; Dai, W. Polo-like kinase 3 is Golgi localized and involved in regulating Golgi fragmentation during the cell cycle (2004), Exp. Cell Res., 294, 51-59.
[MacIver 2003] MacIver, F.H.; Tanaka, K.; Robertson, A.M.; Hagan, I.M. Physical and functional interactions between polo kinase and the spindle pole component Cut12 regulate mitotic commitment in S. pombe (2003), Genes Dev., 17, 1507-1523.
[Tsvetkov 2003] Tsvetkov, L.; Xu, X.; Li, J.; Stern, D.F. Polo-like kinase 1 and Chk2 interact and co-localize to centrosomes and the midbody (2003), J. Biol. Chem., 278, 8468-8475.
[Ando 2004] Ando, K.; Ozaki, T.; Yamamoto, H.; Furuya, K.; Hosoda, M.; Hayashi, S.; Fukuzawa, M.; Nakagawara, A. Polo-like kinase 1 (Plk1) inhibits p53 function by physical interaction and phosphorylation (2004), J. Biol. Chem., 279, 25549-25561.
[Eckerdt 2005] Eckerdt, F.; Yuan, J.; Saxena, K.; Martin, B.; Kappel, S.; Lindenau, C.; Kramer, A.; Naumann, S.; Daum, S.; Fischer, G.; Dikic, I.; Kaufmann, M.; Strebhardt, K. Polo-like kinase 1-mediated phosphorylation stabilizes Pin1 by inhibiting its ubiquitination in human cells (2005), J. Biol. Chem., 280, 36575-36583.
[Zhang 2005] Zhang, W.; Fletcher, L.; Muschel, R.J. The role of polo-like kinase 1 in the inhibition of centrosome separation after ionizing radiation (2005), J. Biol. Chem., 280, 42994-42999.
[Reynolds 2003] Reynolds, N.; Ohkura, H. Polo boxes form a single functional domain that mediates interactions with multiple proteins in fission yeast polo kinase (2003), J. Cell Sci., 116, 1377-1387.
[Bachewich 2003] Bachewich, C.; Thomas, D.Y.; Whiteway, M. Depletion of a polo-like kinase in Candida albicans activates cyclase-dependent hyphal-like growth (2003), Mol. Biol. Cell, 14, 2163-2180.
[Visintin 2003] Visintin, R.; Stegmeier, F.; Amon, A. The role of the polo kinase Cdc5 in controlling Cdc14 localization (2003), Mol. Biol. Cell, 14, 4486-4498.
[Petersen 2005] Petersen, J.; Hagan, I.M. Polo kinase links the stress pathway to cell cycle control and tip growth in fission yeast (2005), Nature, 435, 507-512.
[Glover 2005] Glover, D.M. Polo kinase and progression through M phase in Drosophila: a perspective from the spindle poles (2005), Oncogene, 24, 230-237.
[Xie 2005] Xie, S.; Xie, B.; Lee, M.Y.; Dai, W. Regulation of cell cycle checkpoints by polo-like kinases (2005), Oncogene, 24, 277-286.
[Liu 2003] Liu, X.; Erikson, R.L. Polo-like kinase (Plk)1 depletion induces apoptosis in cancer cells (2003), Proc. Natl. Acad. Sci. USA, 100, 5789-5794.
[Lee 2003] Lee, B.H.; Amon, A. Role of polo-like kinase CDC5 in programming meiosis I chromosome segregation (2003), Science, 300, 482-486.
[Sato 2006] Sato, F.; Abraham, J.M.; Yin, J.; Kan, T.; Ito, T.; Mori, Y.; Hamilton, J.P.; Jin, Z.; Cheng, Y.; Paun, B.; Berki, A.T.; Wang, S.; Shimada, Y.; Meltzer, S.J. Polo-like kinase and survivin are esophageal tumor-specific promoters (2006), Biochem. Biophys. Res. Commun., 342, 465-471.
[Kothe 2007] Kothe, M.; Kohls, D.; Low, S.; Coli, R.; Cheng, A.C.; Jacques, S.L.; Johnson, T.L.; Lewis, C.; Loh, C.; Nonomiya, J.; Sheils, A.L.; Verdries, K.A.; Wynn, T.A.; Kuhn, C.; Ding, Y.H. Structure of the catalytic domain of human polo-like kinase 1 (2007), Biochemistry, 46, 5960-5971.
[Randall 2007] Randall, C.L.; Burkard, M.E.; Jallepalli, P.V. Polo kinase and cytokinesis initiation in Mammalian cells: harnessing the awesome power of chemical genetics (2007), Cell Cycle, 6, 1713-1717.
[Dai 2007] Dai, B.N.; Yang, Y.; Chau, Z.; Jhanwar-Uniyal, M. Polo-like kinase 1 regulates RhoA during cytokinesis exit in human cells (2007), Cell Prolif., 40, 550-557.
[Elowe 2007] Elowe, S.; Huemmer, S.; Uldschmid, A.; Li, X.; Nigg, E.A. Tension-sensitive Plk1 phosphorylation on BubR1 regulates the stability of kinetochore microtubule interactions (2007), Genes Dev., 21, 2205-2219.
[Yuan 2007] Yuan, K.; Hu, H.; Guo, Z.; Fu, G.; Shaw, A.P.; Hu, R.; Yao, X. Phospho-regulation of HsCdc14A By Polo-like kinase 1 is essential for mitotic progression (2007), J. Biol. Chem., 282, 27414-27423.
[Hammarton 2007] Hammarton, T.C.; Kramer, S.; Tetley, L.; Boshart, M.; Mottram, J.C. Trypanosoma brucei Polo-like kinase is essential for basal body duplication, kDNA segregation and cytokinesis (2007), Mol. Microbiol., 65, 1229-1248.
[Garcia-Alvarez 2007] Garcia-Alvarez, B.; de Carcer, G.; Ibanez, S.; Bragado-Nilsson, E.; Montoya, G. Molecular and structural basis of polo-like kinase 1 substrate recognition: Implications in centrosomal localization (2007), Proc. Natl. Acad. Sci. USA, 104, 3107-3112.
[Burkard 2007] Burkard, M.E.; Randall, C.L.; Larochelle, S.; Zhang, C.; Shokat, K.M.; Fisher, R.P.; Jallepalli, P.V. Chemical genetics reveals the requirement for Polo-like kinase 1 activity in positioning RhoA and triggering cytokinesis in human cells (2007), Proc. Natl. Acad. Sci. USA, 104, 4383-4388.
[Yoshida 2006] Yoshida, S.; Kono, K.; Lowery, D.M.; Bartolini, S.; Yaffe, M.B.; Ohya, Y.; Pellman, D. Polo-like kinase Cdc5 controls the local activation of Rho1 to promote cytokinesis (2006), Science, 313, 108-111.
[Elling 2008a] Elling, R.A.; Fucini, R.V.; Romanowski, M.J. Structures of the wild-type and activated catalytic domains of Brachydanio rerio Polo-like kinase 1 (Plk1): changes in the active-site conformation and interactions with ligands (2008), Acta Crystallogr. Sect. D, 64, 909-918.
[Elling 2008b] Elling, R.A.; Fucini, R.V.; Hanan, E.J.; Barr, K.J.; Zhu, J.; Paulvannan, K.; Yang, W.; Romanowski, M.J. Structure of the Brachydanio rerio Polo-like kinase 1 (Plk1) catalytic domain in complex with an extended inhibitor targeting the adaptive pocket of the enzyme (2008), Acta Crystallogr. Sect. F, 64, 686-691.
[Nishi 2008] Nishi, Y.; Rogers, E.; Robertson, S.M.; Lin, R. Polo kinases regulate C. elegans embryonic polarity via binding to DYRK2-primed MEX-5 and MEX-6 (2008), Development, 135, 687-697.
[Archambault 2008] Archambault, V.; Davino, P.P.; Deery, M.J.; Lilley, K.S.; Glover, D.M. Sequestration of Polo kinase to microtubules by phosphopriming-independent binding to Map205 is relieved by phosphorylation at a CDK site in mitosis (2008), Genes Dev., 22, 2707-2720.
[Higashimoto 2008] Higashimoto, T.; Chan, N.; Lee, Y.K.; Zandi, E. Regulation of IKK by phosphorylation of gamma binding domain of Ikappa Ba kinase beta by polo-like kinase 1 (2008), J. Biol. Chem., 283, 35354-35367.
[Chi 2008] Chi, Y.H.; Haller, K.; Ward, M.D.; Semmes, O.J.; Li, Y.; Jeang, K.T. Requirements for protein phosphorylation and the kinase activity of polo-like kinase 1 (Plk1) for the kinetochore function of mitotic arrest deficiency protein 1 (Mad1) (2008), J. Biol. Chem., 283, 35834-35844.
[Lu 2008] Lu, L.Y.; Wood, J.L.; Minter-Dykhouse, K.; Ye, L.; Saunders, T.L.; Yu, X.; Chen, J. Polo-like kinase 1 is essential for early embryonic development and tumor suppression (2008), Mol. Cell. Biol., 28, 6870-6876.
[Crasta 2008] Crasta, K.; Lim, H.H.; Giddings, T.H.; Winey, M.; Surana, U. Inactivation of Cdh1 by synergistic action of Cdk1 and polo kinase is necessary for proper assembly of the mitotic spindle (2008), Nat. Cell Biol., 10, 665-675.
[Emmitte 2009] Emmitte, K.A.; Adjabeng, G.M.; Adjebang, G.M.; Andrews, C.W.; Alberti, J.G.; Bambal, R.; Chamberlain, S.D.; Davis-Ward, R.G.; Dickson, H.D.; Hassler, D.F.; Hornberger, K.R.; Jackson, J.R.; Kuntz, K.W.; Lansing, T.J.; Mook, R.A.; Nailor, K.E.; Pobanz, M.A.; Smith, S.C.; Sung, C.M.; Cheung, M. Design of potent thiophene inhibitors of polo-like kinase 1 with improved solubility and reduced protein binding (2009), Bioorg. Med. Chem. Lett., 19, 1694-1697.
[Duan 2010] Duan, Z.; Ji, D.; Weinstein, E.J.; Liu, X.; Susa, M.; Choy, E.; Yang, C.; Mankin, H.; Hornicek, F.J. Lentiviral shRNA screen of human kinases identifies PLK1 as a potential therapeutic target for osteosarcoma (2010), Cancer Lett., 293, 220-229.
[Nappi 2009] Nappi, T.C.; Salerno, P.; Zitzelsberger, H.; Carlomagno, F.; Salvatore, G.; Santoro, M. Identification of Polo-like kinase 1 as a potential therapeutic target in anaplastic thyroid carcinoma (2009), Cancer Res., 69, 1916-1923.
[Gilmartin 2009] Gilmartin, A.G.; Bleam, M.R.; Richter, M.C.; Erskine, S.G.; Kruger, R.G.; Madden, L.; Hassler, D.F.; Smith, G.K.; Gontarek, R.R.; Courtney, M.P.; Sutton, D.; Diamond, M.A.; Jackson, J.R.; Laquerre, S.G. Distinct concentration-dependent effects of the polo-like kinase 1-specific inhibitor GSK461364A, including differential effect on apoptosis (2009), Cancer Res., 69, 6969-6977.
[Gleixner 2010] Gleixner, K.V.; Ferenc, V.; Peter, B.; Gruze, A.; Meyer, R.A.; Hadzijusufovic, E.; Cerny-Reiterer, S.; Mayerhofer, M.; Pickl, W.F.; Sillaber, C.; Valent, P. Polo-like kinase 1 (Plk1) as a novel drug target in chronic myeloid leukemia: overriding imatinib resistance with the Plk1 inhibitor BI 2536 (2010), Cancer Res., 70, 1513-1523.
[Chun 2010] Chun, G.; Bae, D.; Nickens, K.; OBrien, T.J.; Patierno, S.R.; Ceryak, S. Polo-like kinase 1 enhances survival and mutagenesis after genotoxic stress in normal cells through cell cycle checkpoint bypass (2010), Carcinogenesis, 31, 785-793.
[Schmit 2009] Schmit, T.L.; Zhong, W.; Nihal, M.; Ahmad, N. Polo-like kinase 1 (Plk1) in non-melanoma skin cancers (2009), Cell Cycle, 8, 2697-2702.
[Keppner 2010] Keppner, S.; Proschak, E.; Kaufmann, M.; Strebhardt, K.; Schneider, G.; Spaenkuch, B. Biological impact of freezing Plk1 in its inactive conformation in cancer cells (2010), Cell Cycle, 9, 761-773.
[Chopra 2010] Chopra, P.; Sethi, G.; Dastidar, S.G.; Ray, A. Polo-like kinase inhibitors: an emerging opportunity for cancer therapeutics (2010), Expert Opin. Investig. Drugs, 19, 27-43.
[Long 2010] Long, T.; Cailliau, K.; Beckmann, S.; Browaeys, E.; Trolet, J.; Grevelding, C.G.; Dissous, C. Schistosoma mansoni Polo-like kinase 1: A mitotic kinase with key functions in parasite reproduction (2010), Int. J. Parasitol., 40, 1075-1086.
[Vitour 2009] Vitour, D.; Dabo, S.; Ahmadi Pour, M.; Vilasco, M.; Vidalain, P.O.; Jacob, Y.; Mezel-Lemoine, M.; Paz, S.; Arguello, M.; Lin, R.; Tangy, F.; Hiscott, J.; Meurs, E.F. Polo-like kinase 1 (PLK1) regulates interferon (IFN) induction by MAVS (2009), J. Biol. Chem., 284, 21797-21809.
[Wang 2009] Wang, W.S.; Lee, M.S.; Tseng, C.E.; Liao, I.H.; Huang, S.P.; Lin, R.I.; Li, C. Interaction between human papillomavirus type 5 E2 and polo-like kinase 1 (2009), J. Med. Virol., 81, 536-544.
[Liang 2009] Liang, F.; Jin, F.; Liu, H.; Wang, Y. The molecular function of the yeast polo-like kinase Cdc5 in Cdc14 release during early anaphase (2009), Mol. Biol. Cell, 20, 3671-3679.
[Sillibourne 2010] Sillibourne, J.E.; Tack, F.; Vloemans, N.; Boeckx, A.; Thambirajah, S.; Bonnet, P.; Ramaekers, F.C.; Bornens, M.; Grand-Perret, T. Autophosphorylation of polo-like kinase 4 and its role in centriole duplication (2010), Mol. Biol. Cell, 21, 547-561.
[Kishi 2009] Kishi, K.; van Vugt, M.A.; Okamoto, K.; Hayashi, Y.; Yaffe, M.B. Functional dynamics of Polo-like kinase 1 at the centrosome (2009), Mol. Cell. Biol., 29, 3134-3150.
[Archambault 2009] Archambault, V.; Glover, D. Polo-like kinases: Conservation and divergence in their functions and regulation (2009), Nat. Rev. Mol. Cell Biol., 10, 265-275.
[Schmit 2010] Schmit, T.L.; Ledesma, M.C.; Ahmad, N. Modulating polo-like kinase 1 as a means for cancer chemoprevention (2010), Pharm. Res., 27, 989-998.
[Sun 2009] Sun, D.; Luthra, P.; Li, Z.; He, B. PLK1 down-regulates parainfluenza virus 5 gene expression (2009), PLoS Pathog., 5, e1000525.
[Park 2009] Park, J.E.; Li, L.; Park, J.; Knecht, R.; Strebhardt, K.; Yuspa, S.H.; Lee, K.S. Direct quantification of polo-like kinase 1 activity in cells and tissues using a highly sensitive and specific ELISA assay (2009), Proc. Natl. Acad. Sci. USA, 106, 1725-1730.
[Mita 2013] Mita, Y.; Noguchi-Yachide, T.; Ishikawa, M.; Hashimoto, Y. Small-molecular, non-peptide, non-ATP-competitive polo-like kinase 1 (Plk1) inhibitors with a terphenyl skeleton (2013), Bioorg. Med. Chem., 21, 608-617.
[Holland 2010] Holland, A.J.; Lan, W.; Niessen, S.; Hoover, H.; Cleveland, D.W. Polo-like kinase 4 kinase activity limits centrosome overduplication by autoregulating its own stability (2010), J. Cell Biol., 188, 191-198.
[Yu 2012] Yu, Z.; Liu, Y.; Li, Z. Structure-function relationship of the Polo-like kinase in Trypanosoma brucei (2012), J. Cell Sci., 125, 1519-1530.
[Shan 2015] Shan, H.M.; Wang, T.; Quan, J.M. Crystal structure of the polo-box domain of polo-like kinase 2 (2015), Biochem. Biophys. Res. Commun., 456, 780-784.
[O'Connor 2015] O'Connor, A.; Maffini, S.; Rainey, M.D.; Kaczmarczyk, A.; Gaboriau, D.; Musacchio, A.; Santocanale, C. Requirement for PLK1 kinase activity in the maintenance of a robust spindle assembly checkpoint (2015), Biol. Open, 5, 11-19.
[Benada 2015] Benada, J.; Burdova, K.; Lidak, T.; von Morgen, P.; Macurek, L. Polo-like kinase 1 inhibits DNA damage response during mitosis (2015), Cell Cycle, 14, 219-231.
[Rawal 2016] Rawal, C.C.; Riccardo, S.; Pesenti, C.; Ferrari, M.; Marini, F.; Pellicioli, A. Reduced kinase activity of polo kinase Cdc5 affects chromosome stability and DNA damage response in S. cerevisiae (2016), Cell Cycle, 15, 2906-2919.
[Rodriguez-Rodriguez 2016] Rodriguez-Rodriguez, J.A.; Moyano, Y.; Jativa, S.; Queralt, E. Mitotic exit function of polo-like kinase Cdc5 is dependent on sequential activation by Cdk1 (2016), Cell Rep., 15, 2050-2062.
[Huang 2015] Huang, Y.; Sun, L.; Liu, N.; Wei, Q.; Jiang, L.; Tong, X.; Ye, X. Polo-like kinase 1 (Plk1) up-regulates telomerase activity by affecting human telomerase reverse transcriptase (hTERT) stability (2015), J. Biol. Chem., 290, 18865-18873.
[Park 2015] Park, C.H.; Park, J.E.; Kim, T.S.; Kang, Y.H.; Soung, N.K.; Zhou, M.; Kim, N.H.; Bang, J.K.; Lee, K.S. Mammalian polo-like kinase 1 (Plk1) promotes proper chromosome segregation by phosphorylating and delocalizing the PBIP1-CENP-Q complex from kinetochores (2015), J. Biol. Chem., 290, 8569-8581.
[Xiao 2016] Xiao, D.; Yue, M.; Su, H.; Ren, P.; Jiang, J.; Li, F.; Hu, Y.; Du, H.; Liu, H.; Qing, G. Polo-like kinase-1 regulates Myc stabilization and activates a feedforward circuit promoting tumor cell survival (2016), Mol. Cell, 64, 493-506.
[Lera 2016] Lera, R.F.; Potts, G.K.; Suzuki, A.; Johnson, J.M.; Salmon, E.D.; Coon, J.J.; Burkard, M.E. Decoding Polo-like kinase 1 signaling along the kinetochore-centromere axis (2016), Nat. Chem. Biol., 12, 411-418.
[Carmena 2014] Carmena, M.; Lombardia, M.O.; Ogawa, H.; Earnshaw, W.C. Polo kinase regulates the localization and activity of the chromosomal passenger complex in meiosis and mitosis in Drosophila melanogaster (2014), Open Biology, 4, 140162.
[Klebba 2015] Klebba, J.E.; Buster, D.W.; McLamarrah, T.A.; Rusan, N.M.; Rogers, G.C. Autoinhibition and relief mechanism for polo-like kinase 4 (2015), Proc. Natl. Acad. Sci. USA, 112, E657-E666.
[Wu 2016] Wu, J.; Ivanov, A.I.; Fisher, P.B.; Fu, Z. Polo-like kinase 1 induces epithelial-to-mesenchymal transition and promotes epithelial cell motility by activating CRAF/ERK signaling (2016), eLife, 5, e10734 .
[Rodriguez-Nogales 2016] Rodriguez-Nogales, C.; Garbayo, E.; Martinez-Valbuena, I.; Sebastian, V.; Luquin, M.R.; Blanco-Prieto, M.J. Development and characterization of polo-like kinase 2 loaded nanoparticles - A novel strategy for (serine-129) phosphorylation of alpha-synuclein (2016), Int. J. Pharm., 514, 142-149 .
[Boese 2018] Boese, C.J.; Nye, J.; Buster, D.W.; McLamarrah, T.A.; Byrnes, A.E.; Slep, K.C.; Rusan, N.M.; Rogers, G.C. Asterless is a polo-like kinase 4 substrate that both activates and inhibits kinase activity depending on its phosphorylation state (2018), Mol. Biol. Cell, 29, 2874-2886 .
[Lee 2017] Lee, Y.; Lee, J.S.; Lee, K.J.; Turner, R.S.; Hoe, H.S.; Pak, D.T.S. Polo-like kinase 2 phosphorylation of amyloid precursor protein regulates activity-dependent amyloidogenic processing (2017), Neuropharmacology, 117, 387-400 .
[Pintard 2018] Pintard, L.; Archambault, V. A unified view of spatio-temporal control of mitotic entry Polo kinase as the key (2018), Open Biology, 8, 180114 .
[Olafsson 2020] Olafsson, G.; Thorpe, P.H. Polo kinase recruitment via the constitutive centromere-associated network at the kinetochore elevates centromeric RNA (2020), PLoS Genet., 16, e1008990 .
[Long 2016] Long, T.; Neitz, R.J.; Beasley, R.; Kalyanaraman, C.; Suzuki, B.M.; Jacobson, M.P.; Dissous, C.; McKerrow, J.H.; Drewry, D.H.; Zuercher, W.J.; Singh, R.; Caffrey, C.R. Structure-bioactivity relationship for benzimidazole thiophene inhibitors of polo-like kinase 1 (PLK1), a potential drug target in Schistosoma mansoni (2016), PLoS Negl. Trop. Dis., 10, e0004356 .